Pathway: Spinocerebellar ataxia - Homo sapiens (human)
KEGG pathway hsa05017
Organism: Homo sapiens (human) (Eukaryotes > Animals > Mammals > Primates)
Class: Human Diseases > Neurodegenerative disease

The autosomal dominant spinocerebellar ataxias (SCAs) are a group of progressive neurodegenerative diseases characterised by loss of balance and motor coordination due to the primary dysfunction of the cerebellum. Compelling evidence points to major aetiological roles for transcriptional dysregulation, protein aggregation and clearance, autophagy, the ubiquitin-proteasome system, alterations of calcium homeostasis, mitochondria defects, toxic RNA gain-of-function mechanisms and eventual cell death with apoptotic features of neurons during SCA disease progression.

Interactions and regulation:
- L-Glutamate activates GRM1 and GRIA1/GRIA2/GRIA3.
- GRM1 activates GNAQ.
- GNAQ activates PLCB1 group (PLCB1, PLCB2, PLCB3, PLCB4).
- PLCB1 group activates Diacylglycerol and D-myo-Inositol 1,4,5-trisphosphate.
- D-myo-Inositol 1,4,5-trisphosphate activates ITPR1/ITPR2/ITPR3.
- Diacylglycerol activates PRKCA/PRKCB/PRKCG.
- PRKCA/PRKCB/PRKCG has lost its interaction with TRPC3.
- Calcium cation activates RYR1.
- ATXN2L group (ATXN2L, ATXN3, ATXN2, ATXN3L) activates ITPR1/ITPR2/ITPR3.
- PDYN activates GRIN3A group (GRIN3A, GRIN3B, GRIN1, GRIN2A, GRIN2B, GRIN2C, GRIN2D).
- OMA1 activates OPA1.
- PRKCA/PRKCB/PRKCG inhibits TRPC3.
- SPTBN2 inhibits GRM1.
- ATXN3/ATXN3L indirectly inhibits the complex of PSMA8 group (PSMA8, PSMA1, PSMA2, PSMA3, PSMA4, PSMA5, PSMA6, PSMA7, PSMB1, PSMB2, PSMB3, PSMB4, PSMB5, PSMB6, PSMB7) + PSMD14 group (PSMD14, ADRM1, PSMC1, PSMC2, PSMC3, PSMC4, PSMC5, PSMC6, PSMD1, PSMD2, PSMD3, PSMD4, PSMD7, PSMD8, PSMD9, PSMD11, PSMD12, PSMD13, SEM1, PSMD6).
- The complex of ERN1 + TRAF2 activates MAP3K5.
- MAP3K5 activates MAPK8/MAPK9/MAPK10.
- ATXN1L/ATXN1 inhibits KAT5.
- The complex of KAT5 + RORA has lost its interaction with ITPR1, ATP2A1/ATP2A2/ATP2A3, TRPC3, SLC1A6 and GRM1.
- AMBRA1 activates BECN2/BECN1 by phosphorylation.
- ATXN3/ATXN3L has lost its interaction with BECN2/BECN1.
- PUM2/PUM1 has lost its interaction with ATXN1L/ATXN1.
- MTOR inhibits ULK1/ULK2 by phosphorylation.
- PIK3C3 activates 1-Phosphatidyl-1D-myo-inositol 3-phosphate.
- 1-Phosphatidyl-1D-myo-inositol 3-phosphate activates WIPI2/WIPI1.
- ATG2A/ATG2B binds WIPI2/WIPI1.
- TBPL2/TBP/TBPL1 has lost its interaction with XBP1 and MYOD1.
- TBPL2/TBP/TBPL1 inhibits RBPJL/RBPJ, SP1, GTF2B and NFYA.
- RELN activates VLDLR.
- VLDLR binds DAB1.
- DAB1 activates PIK3CA group (PIK3CA, PIK3CB, PIK3CD, PIK3R1, PIK3R2, PIK3R3).
- PIK3CA group activates AKT3/AKT1/AKT2.

Genes:
- AKT3 (10000): AKT serine/threonine kinase 3 [K04456; EC 2.7.11.1]
- PPIF (10105): peptidylprolyl isomerase F [K09565; EC 5.2.1.8]
- PSMD14 (10213): proteasome 26S subunit, non-ATPase 14 [K03030]
- KAT5 (10524): lysine acetyltransferase 5 [K11304; EC 2.3.1.48]
- NOP56 (10528): NOP56 ribonucleoprotein [K14564]
- AFG3L2 (10939): AFG3 like matrix AAA peptidase subunit 2 [K08956; EC 3.4.24.-]
- P3R3URF-PIK3R3 (110117499): P3R3URF-PIK3R3 readthrough [K02649]
- ADRM1 (11047): ADRM1 26S proteasome ubiquitin receptor [K06691]
- ATXN2L (11273): ataxin 2 like [K23625]
- RBPJL (11317): recombination signal binding protein for immunoglobulin kappa J region like [K06053]
- OMA1 (115209): OMA1 zinc metallopeptidase [K23010; EC 3.4.24.-]
- GRIN3A (116443): glutamate ionotropic receptor NMDA type subunit 3A [K05213]
- GRIN3B (116444): glutamate ionotropic receptor NMDA type subunit 3B [K05214]
- PSMA8 (143471): proteasome 20S subunit alpha 8 [K02731; EC 3.4.25.1]
- BEAN1 (146227): brain expressed associated with NEDD4 1 [K19324]
- DAB1 (1600): DAB adaptor protein 1 [K20054]
- AKT1 (207): AKT serine/threonine kinase 1 [K04456; EC 2.7.11.1]
- AKT2 (208): AKT serine/threonine kinase 2 [K04456; EC 2.7.11.1]
- ERN1 (2081): endoplasmic reticulum to nucleus signaling 1 [K08852; EC 2.7.11.1, 3.1.26.-]
- FGF14 (2259): fibroblast growth factor 14 [K23920]
- ATG14 (22863): autophagy related 14 [K17889]
- ATG2A (23130): autophagy related 2A [K17906]
- CIC (23152): capicua transcriptional repressor [K20225]
- PLCB1 (23236): phospholipase C beta 1 [K05858; EC 3.1.4.11]
- PUM2 (23369): pumilio RNA binding family member 2 [K17943]
- MTOR (2475): mechanistic target of rapamycin kinase [K07203; EC 2.7.11.1]
- ATXN10 (25814): ataxin 10 [K19323]
- WIPI2 (26100): WD repeat domain, phosphoinositide interacting 2 [K17908]
- GNAQ (2776): G protein subunit alpha q [K04634]
- GRIA1 (2890): glutamate ionotropic receptor AMPA type subunit 1 [K05197]
- GRIA2 (2891): glutamate ionotropic receptor AMPA type subunit 2 [K05198]
- GRIA3 (2892): glutamate ionotropic receptor AMPA type subunit 3 [K05199]
- GRIN1 (2902): glutamate ionotropic receptor NMDA type subunit 1 [K05208]
- GRIN2A (2903): glutamate ionotropic receptor NMDA type subunit 2A [K05209]
- GRIN2B (2904): glutamate ionotropic receptor NMDA type subunit 2B [K05210]
- GRIN2C (2905): glutamate ionotropic receptor NMDA type subunit 2C [K05211]
- GRIN2D (2906): glutamate ionotropic receptor NMDA type subunit 2D [K05212]
- SLC25A4 (291): solute carrier family 25 member 4 [K05863]
- GRM1 (2911): glutamate metabotropic receptor 1 [K04603]
- SLC25A5 (292): solute carrier family 25 member 5 [K05863]
- SLC25A6 (293): solute carrier family 25 member 6 [K05863]
- GTF2B (2959): general transcription factor IIB [K03124]
- NRBF2 (29982): nuclear receptor binding factor 2 [K21246]
- PIK3R4 (30849): phosphoinositide-3-kinase regulatory subunit 4 [K08333; EC 2.7.11.1]
- ATXN1L (342371): ataxin 1 like [K23616]
- RBPJ (3516): recombination signal binding protein for immunoglobulin kappa J region [K06053]
- ITPR1 (3708): inositol 1,4,5-trisphosphate receptor type 1 [K04958]
- ITPR2 (3709): inositol 1,4,5-trisphosphate receptor type 2 [K04959]
- ITPR3 (3710): inositol 1,4,5-trisphosphate receptor type 3 [K04960]
- KCNC3 (3748): potassium voltage-gated channel subfamily C member 3 [K04889]
- KCND3 (3752): potassium voltage-gated channel subfamily D member 3 [K04893]
- TBPL2 (387332): TATA-box binding protein like 2 [K03120]
- MAP3K5 (4217): mitogen-activated protein kinase kinase kinase 5 [K04426; EC 2.7.11.25]
- ATXN3 (4287): ataxin 3 [K11863; EC 3.4.22.-]
- BECN2 (441925): beclin 2 [K08334]
- MYOD1 (4654): myogenic differentiation 1 [K09064]
- NFYA (4800): nuclear transcription factor Y subunit alpha [K08064]
- ATP2A1 (487): ATPase sarcoplasmic/endoplasmic reticulum Ca2+ transporting 1 [K05853; EC 7.2.2.10]
- ATP2A2 (488): ATPase sarcoplasmic/endoplasmic reticulum Ca2+ transporting 2 [K05853; EC 7.2.2.10]
- ATP2A3 (489): ATPase sarcoplasmic/endoplasmic reticulum Ca2+ transporting 3 [K05853; EC 7.2.2.10]
- OPA1 (4976): OPA1 mitochondrial dynamin like GTPase [K17079; EC 3.6.5.5]
- PDYN (5173): prodynorphin [K15840]
- PIK3C3 (5289): phosphatidylinositol 3-kinase catalytic subunit type 3 [K00914; EC 2.7.1.137]
- PIK3CA (5290): phosphatidylinositol-4,5-bisphosphate 3-kinase catalytic subunit alpha [K00922; EC 2.7.1.153]
- PIK3CB (5291): phosphatidylinositol-4,5-bisphosphate 3-kinase catalytic subunit beta [K00922; EC 2.7.1.153]
- PIK3CD (5293): phosphatidylinositol-4,5-bisphosphate 3-kinase catalytic subunit delta [K00922; EC 2.7.1.153]
- PIK3R1 (5295): phosphoinositide-3-kinase regulatory subunit 1 [K02649]
- PIK3R2 (5296): phosphoinositide-3-kinase regulatory subunit 2 [K02649]
- PLCB2 (5330): phospholipase C beta 2 [K05858; EC 3.1.4.11]
- PLCB3 (5331): phospholipase C beta 3 [K05858; EC 3.1.4.11]
- PLCB4 (5332): phospholipase C beta 4 [K05858; EC 3.1.4.11]
- CYCS (54205): cytochrome c, somatic [K08738]
- WIPI1 (55062): WD repeat domain, phosphoinositide interacting 1 [K17908]
- ATG2B (55102): autophagy related 2B [K17906]
- AMBRA1 (55626): autophagy and beclin 1 regulator 1 [K17985]
- PRKCA (5578): protein kinase C alpha [K02677; EC 2.7.11.13]
- PRKCB (5579): protein kinase C beta [K02677, K19662; EC 2.7.11.13, 2.7.11.13]
- PRKCG (5582): protein kinase C gamma [K02677, K19663; EC 2.7.11.13, 2.7.11.13]
- MAPK8 (5599): mitogen-activated protein kinase 8 [K04440; EC 2.7.11.24]
- MAPK9 (5601): mitogen-activated protein kinase 9 [K04440; EC 2.7.11.24]
- MAPK10 (5602): mitogen-activated protein kinase 10 [K04440; EC 2.7.11.24]
- RELN (5649): reelin [K06249; EC 3.4.21.-]
- TWNK (56652): twinkle mtDNA helicase [K17680; EC 5.6.2.3]
- PSMA1 (5682): proteasome 20S subunit alpha 1 [K02725; EC 3.4.25.1]
- PSMA2 (5683): proteasome 20S subunit alpha 2 [K02726; EC 3.4.25.1]
- PSMA3 (5684): proteasome 20S subunit alpha 3 [K02727; EC 3.4.25.1]
- PSMA4 (5685): proteasome 20S subunit alpha 4 [K02728; EC 3.4.25.1]
- PSMA5 (5686): proteasome 20S subunit alpha 5 [K02729; EC 3.4.25.1]
- PSMA6 (5687): proteasome 20S subunit alpha 6 [K02730; EC 3.4.25.1]
- PSMA7 (5688): proteasome 20S subunit alpha 7 [K02731; EC 3.4.25.1]
- PSMB1 (5689): proteasome 20S subunit beta 1 [K02732; EC 3.4.25.1]
- PSMB2 (5690): proteasome 20S subunit beta 2 [K02734; EC 3.4.25.1]
- PSMB3 (5691): proteasome 20S subunit beta 3 [K02735; EC 3.4.25.1]
- PSMB4 (5692): proteasome 20S subunit beta 4 [K02736; EC 3.4.25.1]
- PSMB5 (5693): proteasome 20S subunit beta 5 [K02737; EC 3.4.25.1]
- PSMB6 (5694): proteasome 20S subunit beta 6 [K02738; EC 3.4.25.1]
- PSMB7 (5695): proteasome 20S subunit beta 7 [K02739; EC 3.4.25.1]
- PSMC1 (5700): proteasome 26S subunit, ATPase 1 [K03062]
- PSMC2 (5701): proteasome 26S subunit, ATPase 2 [K03061]
- PSMC3 (5702): proteasome 26S subunit, ATPase 3 [K03065]
- PSMC4 (5704): proteasome 26S subunit, ATPase 4 [K03063]
- PSMC5 (5705): proteasome 26S subunit, ATPase 5 [K03066]
- PSMC6 (5706): proteasome 26S subunit, ATPase 6 [K03064]
- PSMD1 (5707): proteasome 26S subunit, non-ATPase 1 [K03032]
- PSMD2 (5708): proteasome 26S subunit ubiquitin receptor, non-ATPase 2 [K03028]
- PSMD3 (5709): proteasome 26S subunit, non-ATPase 3 [K03033]
- PSMD4 (5710): proteasome 26S subunit ubiquitin receptor, non-ATPase 4 [K03029]
- PSMD7 (5713): proteasome 26S subunit, non-ATPase 7 [K03038]
- PSMD8 (5714): proteasome 26S subunit, non-ATPase 8 [K03031]
- PSMD9 (5715): proteasome 26S subunit, non-ATPase 9 [K06693]
- PSMD11 (5717): proteasome 26S subunit, non-ATPase 11 [K03036]
- PSMD12 (5718): proteasome 26S subunit, non-ATPase 12 [K03035]
- PSMD13 (5719): proteasome 26S subunit, non-ATPase 13 [K03039]
- ATG101 (60673): autophagy related 101 [K19730]
- RORA (6095): RAR related orphan receptor A [K08532]
- RYR1 (6261): ryanodine receptor 1 [K04961]
- ATXN1 (6310): ataxin 1 [K23616]
- ATXN2 (6311): ataxin 2 [K23625]
- ATXN8OS (6315): ATXN8 opposite strand lncRNA [K23933]
- SLC1A6 (6511): solute carrier family 1 member 6 [K05617]
- SP1 (6667): Sp1 transcription factor [K04684]
- SPTBN2 (6712): spectrin beta, non-erythrocytic 2 [K23932]
- TBP (6908): TATA-box binding protein [K03120]
- TRAF2 (7186): TNF receptor associated factor 2 [K03173; EC 2.3.2.27]
- TRPC3 (7222): transient receptor potential cation channel subfamily C member 3 [K04966]
- VDAC1 (7416): voltage dependent anion channel 1 [K05862]
- VDAC2 (7417): voltage dependent anion channel 2 [K15040]
- VDAC3 (7419): voltage dependent anion channel 3 [K15041]
- VLDLR (7436): very low density lipoprotein receptor [K20053]
- XBP1 (7494): X-box binding protein 1 [K09027]
- CACNA1A (773): calcium voltage-gated channel subunit alpha1 A [K04344]
- SEM1 (7979): SEM1 26S proteasome subunit [K10881]
- SLC25A31 (83447): solute carrier family 25 member 31 [K05863]
- ULK1 (8408): unc-51 like autophagy activating kinase 1 [K08269, K21357; EC 2.7.11.1, 2.7.11.1]
- PIK3R3 (8503): phosphoinositide-3-kinase regulatory subunit 3 [K02649]
- BECN1 (8678): beclin 1 [K08334]
- MCU (90550): mitochondrial calcium uniporter [K20858]
- ATXN3L (92552): ataxin 3 like [K11863; EC 3.4.22.-]
- TBPL1 (9519): TATA-box binding protein like 1 [K03120]
- PUM1 (9698): pumilio RNA binding family member 1 [K17943]
- ULK2 (9706): unc-51 like autophagy activating kinase 2 [K08269; EC 2.7.11.1]
- ATG13 (9776): autophagy related 13 [K08331]
- RB1CC1 (9821): RB1 inducible coiled-coil 1 [K17589]
- PSMD6 (9861): proteasome 26S subunit, non-ATPase 6 [K03037]

Compounds on the reference map, across all species:
L-Glutamate; Calcium cation; Diacylglycerol; Potassium cation; D-myo-Inositol 1,4,5-trisphosphate; Sodium cation; 1-Phosphatidyl-1D-myo-inositol 3-phosphate

Network elements:
- Mutation-activated GRM1 to mGluR1-TRPC3 signaling pathway (N00954): Glutamate -> GRM1* -> GNAQ -> PLCB -> IP3 -> ITPR -> Ca2+
- Mutation-inactivated PRKCG to mGluR1-TRPC3 signaling pathway (N00955): Glutamate -> GRM1 -> GNAQ -> PLCB -> IP3 -> ITPR -> Ca2+ -> PRKCG* // TRPC3
- Mutation-activated PRKCG to mGluR1-TRPC3 signaling pathway (N00956): Glutamate -> GRM1 -> GNAQ -> PLCB -> IP3 -> ITPR -> Ca2+ -> PRKCG* -| TRPC3
- Mutation-caused abberant ATXN2/3 to mGluR5-Ca2+ -apoptotic pathway (N00957): Glutamate -> GRM1 -> GNAQ -> PLCB -> IP3 -> (ITPR1+(ATXN2*,ATXN3*)) -> Ca2+ -- MCU -> Ca2+(mito) -- MPTP -> CYCS
- Mutation-activated ITPR1 to mGluR1-TRPC3 signaling pathway (N00958): Glutamate -> GRM1 -> GNAQ -> PLCB -> IP3 -> ITPR1* -> Ca2+
- ITPR1-reduced expression to mGluR1-TRPC3 signaling pathway (N00959): Glutamate -> GRM1 -> GNAQ -> PLCB -> IP3 -> ITPR1* // Ca2+
- Mutation-caused aberrant SPTBN2 to mGluR1-TRPC3 signaling pathway (N00960): SPTBN2* -| GRM1 -> GNAQ -> PLCB -> IP3 -> ITPR -> Ca2+
- Mutation-activated TRPC3 to mGluR1-TRPC3 signaling pathway (N00961): TRPC3* -> Ca2+
- Mutation-inactivated ATXN3 to autophagy-vesicle nucleation (N00962): ATXN3* // (BECN1+PIK3C3+ATG14+PIK3R4+AMBRA1)
- DAB1-overexpression to RELN-VLDLR-PI3K signaling pathway (N00964): RELN -> VLDLR == DAB1* -> PI3K -> PIP3 -> AKT
- Mutation-caused aberrant ATXN1 to RORA-mediated transcription (N00966): ATXN1* -| (RORA+KAT5) => (ITPR1,SLC1A6,GRM1)
- Mutation-activated CACNA1A to VGCC-Ca2+ -apoptotic pathway (N00968): Ca2+(extracellular) -- CACNA1A* -> Ca2+
- Mutation-inactivated CACNA1A to VGCC-Ca2- -apoptotic pathway (N00969): Ca2+(extracellular) // CACNA1A* // Ca2+
- Mutation-caused aberrant PDYN to transport of calcium (N00971): PDYN* -> NMDAR -> Ca2+
- Mutation-inactivated KCNC3 to transport of potassium (N00973): K+ // KCNC3* // K+(extracellular)
- Mutation-inactivated KCND3 to transport of potassium (N00975): K+ // KCND3* // K+(extracellular)

Diseases:
- Spinocerebellar ataxia (SCA) (H00063)

Related pathways:
- Proteasome; Calcium signaling pathway; Autophagy - animal; Protein processing in endoplasmic reticulum; Apoptosis; Glutamatergic synapse; Long-term depression

References:
- Matilla-Duenas A et al. Cellular and molecular pathways triggering neurodegeneration in the spinocerebellar ataxias. Cerebellum 9:148-66 (2010) doi:10.1007/s12311-009-0144-2
- Duenas AM et al. Molecular pathogenesis of spinocerebellar ataxias. Brain 129:1357-70 (2006) doi:10.1093/brain/awl081
- Mark MD et al. Keeping Our Calcium in Balance to Maintain Our Balance. Biochem Biophys Res Commun 483:1040-1050 (2017) doi:10.1016/j.bbrc.2016.07.020
- Egorova PA and Bezprozvanny IB. Inositol 1,4,5-trisphosphate receptors and neurodegenerative disorders. FEBS J 285:3547-3565 (2018) doi:10.1111/febs.14366
- Shimobayashi E and Kapfhammer JP. Calcium Signaling, PKC Gamma, IP3R1 and CAR8 Link Spinocerebellar Ataxias and Purkinje Cell Dendritic Development. Curr Neuropharmacol 16:151-159 (2018) doi:10.2174/1570159X15666170529104000
- Kasumu A and Bezprozvanny I. Deranged calcium signaling in Purkinje cells and pathogenesis in spinocerebellar ataxia 2 (SCA2) and other ataxias. Cerebellum 11:630-9 (2012) doi:10.1007/s12311-010-0182-9
- Egorova P et al. Disturbed calcium signaling in spinocerebellar ataxias and Alzheimer's disease. Semin Cell Dev Biol 40:127-33 (2015) doi:10.1016/j.semcdb.2015.03.010
- Hisatsune C et al. Ca(2+) signaling and spinocerebellar ataxia. Biochim Biophys Acta Mol Cell Res 1865:1733-1744 (2018) doi:10.1016/j.bbamcr.2018.05.009
- Takada SH et al. Determining the Roles of Inositol Trisphosphate Receptors in Neurodegeneration: Interdisciplinary Perspectives on a Complex Topic. Mol Neurobiol 54:6870-6884 (2017) doi:10.1007/s12035-016-0205-8
- Brown SA and Loew LM. Integration of modeling with experimental and clinical findings synthesizes and refines the central role of inositol 1,4,5-trisphosphate receptor 1 in spinocerebellar ataxia. Front Neurosci 8:453 (2014) doi:10.3389/fnins.2014.00453
- Inoue T. Dynamics of calcium and its roles in the dendrite of the cerebellar Purkinje cell. Keio J Med 52:244-9 (2003) doi:10.2302/kjm.52.244
- Adachi N et al. Enzymological analysis of mutant protein kinase Cgamma causing spinocerebellar ataxia type 14 and dysfunction in Ca2+ homeostasis. J Biol Chem 283:19854-63 (2008) doi:10.1074/jbc.M801492200
- Smeets CJ et al. Elevated mutant dynorphin A causes Purkinje cell loss and motor dysfunction in spinocerebellar ataxia type 23. Brain 138:2537-52 (2015) doi:10.1093/brain/awv195
- Tulli S et al. Pathogenic variants in the AFG3L2 proteolytic domain cause SCA28 through haploinsufficiency and proteostatic stress-driven OMA1 activation. J Med Genet 56:499-511 (2019) doi:10.1136/jmedgenet-2018-105766
- Mancini C et al. Mice harbouring a SCA28 patient mutation in AFG3L2 develop late-onset ataxia associated with enhanced mitochondrial proteotoxicity. Neurobiol Dis 124:14-28 (2019) doi:10.1016/j.nbd.2018.10.018
- Becker EBE. From Mice to Men: TRPC3 in Cerebellar Ataxia. Cerebellum 16:877-879 (2017) doi:10.1007/s12311-015-0663-y
- Hoxha E et al. Modulation, Plasticity and Pathophysiology of the Parallel Fiber-Purkinje Cell Synapse. Front Synaptic Neurosci 8:35 (2016) doi:10.3389/fnsyn.2016.00035
- Yan H et al. FGF14 regulates presynaptic Ca2+ channels and synaptic transmission. Cell Rep 4:66-75 (2013) doi:10.1016/j.celrep.2013.06.012
- Tada M et al. Roles of inositol 1,4,5-trisphosphate receptors in spinocerebellar ataxias. Neurochem Int 94:1-8 (2016) doi:10.1016/j.neuint.2016.01.007
- Pietrobon D. CaV2.1 channelopathies. Pflugers Arch 460:375-93 (2010) doi:10.1007/s00424-010-0802-8
- Matsuyama Z et al. Polyglutamine repeats of spinocerebellar ataxia 6 impair the cell-death-preventing effect of CaV2.1 Ca2+ channel--loss-of-function cellular model of SCA6. Neurobiol Dis 17:198-204 (2004) doi:10.1016/j.nbd.2004.07.013
- Nishitoh H et al. ASK1 is essential for endoplasmic reticulum stress-induced neuronal cell death triggered by expanded polyglutamine repeats. Genes Dev 16:1345-55 (2002) doi:10.1101/gad.992302
- Evers MM et al. Ataxin-3 protein and RNA toxicity in spinocerebellar ataxia type 3: current insights and emerging therapeutic strategies. Mol Neurobiol 49:1513-31 (2014) doi:10.1007/s12035-013-8596-2
- Ashkenazi A et al. Polyglutamine tracts regulate autophagy. Autophagy 13:1613-1614 (2017) doi:10.1080/15548627.2017.1336278
- Chen RH et al. Ubiquitin-mediated regulation of autophagy. J Biomed Sci 26:80 (2019) doi:10.1186/s12929-019-0569-y
- Serra HG et al. RORalpha-mediated Purkinje cell development determines disease severity in adult SCA1 mice. Cell 127:697-708 (2006) doi:10.1016/j.cell.2006.09.036
- Rousseaux MWC et al. ATXN1-CIC Complex Is the Primary Driver of Cerebellar Pathology in Spinocerebellar Ataxia Type 1 through a Gain-of-Function Mechanism. Neuron 97:1235-1243.e5 (2018) doi:10.1016/j.neuron.2018.02.013
- Jimenez G et al. The Capicua repressor--a general sensor of RTK signaling in development and disease. J Cell Sci 125:1383-91 (2012) doi:10.1242/jcs.092965
- Gennarino VA et al. A Mild PUM1 Mutation Is Associated with Adult-Onset Ataxia, whereas Haploinsufficiency Causes Developmental Delay and Seizures. Cell 172:924-936.e11 (2018) doi:10.1016/j.cell.2018.02.006
- Irie T et al. Kv3.3 channels harbouring a mutation of spinocerebellar ataxia type 13 alter excitability and induce cell death in cultured cerebellar Purkinje cells. J Physiol 592:229-47 (2014) doi:10.1113/jphysiol.2013.264309
- Bushart DD et al. Precision medicine in spinocerebellar ataxias: treatment based on common mechanisms of disease. Ann Transl Med 4:25 (2016) doi:10.3978/j.issn.2305-5839.2016.01.06
- Hsiao CT et al. Novel SCA19/22-associated KCND3 mutations disrupt human KV 4.3 protein biosynthesis and channel gating. Hum Mutat 40:2088-2107 (2019) doi:10.1002/humu.23865
- Duarri A et al. Spinocerebellar ataxia type 19/22 mutations alter heterocomplex Kv4.3 channel function and gating in a dominant manner. Cell Mol Life Sci 72:3387-99 (2015) doi:10.1007/s00018-015-1894-2
- Matilla-Duenas A and Volpini V. Spinocerebellar Ataxia Type 37 GeneReviews (1993)
- Corral-Juan M et al. Clinical, genetic and neuropathological characterization of spinocerebellar ataxia type 37. Brain 141:1981-1997 (2018) doi:10.1093/brain/awy137
- Swinnen B et al. RNA toxicity in non-coding repeat expansion disorders. EMBO J e101112 (2019) doi:10.15252/embj.2018101112
- Ishikawa K and Nagai Y. Molecular Mechanisms and Future Therapeutics for Spinocerebellar Ataxia Type 31 (SCA31). Neurotherapeutics 16:1106-1114 (2019) doi:10.1007/s13311-019-00804-6
- Niimi Y et al. Abnormal RNA structures (RNA foci) containing a penta-nucleotide repeat (UGGAA)n in the Purkinje cell nucleus is associated with spinocerebellar ataxia type 31 pathogenesis. Neuropathology 33:600-11 (2013) doi:10.1111/neup.12032
- Kobayashi H et al. Expansion of intronic GGCCTG hexanucleotide repeat in NOP56 causes SCA36, a type of spinocerebellar ataxia accompanied by motor neuron involvement. Am J Hum Genet 89:121-30 (2011) doi:10.1016/j.ajhg.2011.05.015
